Wnt–FAK signaling crosstalks and inhibitors
The Crosstalk between FAK and Wnt Signaling Pathways in Cancer and Its Therapeutic Implication. Janine Wörthmüller, et al. Int J Mol Sci. 2020 Dec;21(23):9107. PMC7730291, F1

Wnt–FAK signaling crosstalks and inhibitors. This figure summarizes the main known crosstalks existing between Wnt and FAK that have been described in the text and in the literature, and the different Wnt and FAK inhibitors tested in clinical trials. Upon FAK activation, the FAK/Src complex phosphorylates and recruits several downstream signaling targets, including PI3K/AKT. GSK3 generally acts as a downstream signaling protein molecule of AKT []. Grb2 coordinates signaling downstream of integrin/FAK to activate JNK. Grb2 also interacts directly with Dvl []. Dvl can stimulate c-Jun-dependent transcription activity and the kinase activity of JNK []. Loss of PTEN function causes the activation of PI3K/AKT and JNK pathways []. PTEN also controls FAK []. FAK and PYK2 promote Wnt/β-catenin pathway activation by phosphorylating GSK3β []. This phosphorylation inhibits the activity of GSK3β which otherwise would drive rapid degradation of β-catenin. FAK increases expression of Wnt ligands activating Wnt signaling and CSC self-renewal indirectly or directly by activating β-catenin []. In addition, FAK was shown to trigger the β-catenin signaling pathway through nuclear translocation of β-catenin and transcriptional activation of β-catenin target genes []. FAK and Wnt have been described to modulate each other antagonistically []. HEF1 localizes to focal adhesions to coordinate FAK/Src signaling and is also modulated by Wnt []. Wnt-targeted agents include OMP18R5, OMP131R10, Foxy-5, OTSA101-DPTA, and OMP-54F28, which target Wnt signaling at the ligand/receptor level; PRI-724, CWP291, and SM08502 at the transcriptional level; and the Porcupine inhibitors WNT974, ETC-159, RXC004, and CGK1321, which block Wnt ligand secretion. FAK inhibitors include GSK2256098, PF-562,271, and VS-6063, which competitively target the ATP-binding site K454, located in the kinase domain of FAK; and the competitive scaffold inhibitor BI 853520, which binds to the hinge region of the kinase domain of FAK blocking the access of ATP to the ATP binding site []. Arrows (↑) indicate activation/induction, and blunt-ended lines (T) indicate inhibition/blockade. LRP, low-density lipoprotein receptor-related protein; Dvl, dishevelled; CK1, casein kinase 1; APC, adenomatous polyposis coli; GSK3, glycogen synthase kinase-3; β-Cat, β-catenin; CBP, CREB binding protein; TCF/LEF, T-cell factor/lymphoid enhancer factor; Grb-2, growth factor receptor-bound protein 2; PTEN, phosphatase and tensin homolog; JNK, c-Jun N-terminal kinase; PORCN, Porcupine.

Automatic matches of the figure's words to Homo sapiens gene names (unchecked): APC, SRC, GRB2, PORCN, LRP6, LRP5
